# Lennox-Gastaut syndrome
KEGG disease H01813
Category: Nervous system disease

Lennox-Gastaut syndrome (LGS) is an epileptic encephalopathy characterized by multiple seizure types, typical findings in the electroencephalogram (EEG), and delayed psychomotor development. Tonic seizures during sleep are the feature often used as the foundation for diagnosis. LGS is characterized by multiple concurrent seizure types, including tonic, atypical absence seizures, atonic, and myoclonic jerks. Non-convulsive status epilepticus, lasting days to weeks, occurs in half of patients. The etiology of LGS is heterogeneous and includes both genetic and acquired causes. LGS most commonly first manifests in children between 3 and 5 years of age, but onset can also occur at younger and older ages. It has been reported that 20-36% of children diagnosed with LGS syndrome have a history of West syndrome.

[Genes]
- MAPK10 (mitogen-activated protein kinase 10)

[Drugs]
- Clonazepam
- Rufinamide
- Lamotrigine
- Topiramate
- Clobazam

[Parent group]
- Early infantile epileptic encephalopathy
- Symptomatic generalized epilepsies

[Classification]
- Human diseases > Nervous system diseases > Epilepsy
- Human diseases in ICD-11 classification > 08 Diseases of the nervous system > Epilepsy or seizures > 8A62  Epileptic encephalopathies

[Cross-references]
- ICD-11: 8A62.1
- ICD-10: G40.4
- MeSH: D065768
- OMIM: 606369

[References]
- Bourgeois BF et al. Lennox-Gastaut syndrome: a consensus approach to differential diagnosis. Epilepsia 55 Suppl 4:4-9 (2014) doi:10.1111/epi.12567
- You SJ et al. Factors influencing the evolution of West syndrome to Lennox-Gastaut syndrome. Pediatr Neurol 41:111-3 (2009) doi:10.1016/j.pediatrneurol.2009.03.006
- Lund C et al. CHD2 mutations in Lennox-Gastaut syndrome. Epilepsy Behav 33:18-21 (2014) doi:10.1016/j.yebeh.2014.02.005
- Shoichet SA et al. Truncation of the CNS-expressed JNK3 in a patient with a severe developmental epileptic encephalopathy. Hum Genet 118:559-67 (2006) doi:10.1007/s00439-005-0084-y
